Betaine biosynthesis via choline pathway in Paraburkholderia phymatum (strain DSM 17167 / CIP 108236 / LMG 21445 / STM815) (Burkholderia phymatum)

Class: Amine and polyamine biosynthesis

Regulator: HTH-type transcriptional regulator BetI, gene betI (Bphy_3308), UniProt B2JS87
  Function: Repressor involved in the biosynthesis of the osmoprotectant glycine betaine. It represses transcription of the choline transporter BetT and the genes of BetAB involved in the synthesis of glycine betaine (By similarity).

Sub-pathway: betaine aldehyde from choline (cytochrome c reductase route)
Step 1 of 1: Oxygen-dependent choline dehydrogenase, gene betA (Bphy_3310), UniProt B2JS89, EC 1.1.99.1, 1.2.1.8
  choline + A = betaine aldehyde + AH2 [RHEA:17433]
  betaine aldehyde + NAD(+) + H2O = glycine betaine + NADH + 2 H(+) [RHEA:15305]
  Cofactors: FAD
  Evidence for the pathway: by sequence model

Sub-pathway: betaine from betaine aldehyde
Step 1 of 1: Betaine aldehyde dehydrogenase, gene betB (Bphy_3309), UniProt B2JS88, EC 1.2.1.8
  betaine aldehyde + NAD(+) + H2O => glycine betaine + NADH + 2 H(+) [RHEA:15305]
  Cofactors: K(+)
  Evidence for the pathway: by sequence model
